CMTM3 (CKLF-like MARVEL transmembrane domain containing 3)
Signalling relations curated in SPIKE. Organism: Homo sapiens.

Interacts with: BTK [PMID 15087455]; BLNK [PMID 15087455]; MAPK1 [PMID 15087455]